NadQ - Comamonadaceae
Comamonadaceae, RegPrecise 3

Biological process: NAD biosynthesis
Regulator family: NadQ
Regulator type: Transcription factor
Regulation mode: repressor
Genomes: Delftia acidovorans SPH-1 (4 genes); Comamonas testosteroni KF-1 (4 genes)
Most common sites: TTATGCTCGTATCTAGCATAA, ATATACTCAAAATGAGCATTA, TAATACTCAAATTGAGCATAT, TAATGCTCAGATTTAGCATAA, AAATACTCAAAATGAGCATTA, TAATACTCAGATTGAGTATAA

Regulated gene orthologs, most conserved first:
- nadC (Quinolinate phosphoribosyltransferase [decarboxylating] (EC 2.4.2.19)): 2 of 2 genomes (Daci_1541, CtesDRAFT_2977)
- nadA (Quinolinate synthetase (EC 4.1.99.-)): 2 of 2 genomes (Daci_2150, CtesDRAFT_2575)
- nadB (L-aspartate oxidase (EC 1.4.3.16)): 2 of 2 genomes (Daci_2149, CtesDRAFT_2576)
